# CL316243
Type: synthetic organic

Targets:
1. β3-adrenoceptor [Adrb3] (agonist; pEC50 7.6-9.8; mouse; cAMP accumulation; PMID 17717109, 16601951)
2. β3-adrenoceptor [ADRB3] (agonist; pEC50 4.3-6.2; human; PMID 17293563, 16601951, 16129733)
3. β3-adrenoceptor [ADRB3] (agonist, selective; pKi 4.3-5.2; human; PMID 15655528, 21152092, 11249148, 16601951, 7557816)
4. β3-adrenoceptor [Adrb3] (agonist; pKi 5.9; mouse; binding; PMID 17717109)